MNXR204509: reaction in the MetaNetX namespace

Reaction: cerivastatin-M23-glucuronide [side 1] = cerivastatin-M23-glucuronide [side 2]
Mass and charge balanced. Transport between compartments.
Compounds:
- cerivastatin-M23-glucuronide (MNXM1582270; vmhM:cvm23gluc), C31H38FNNaO12, charge -1, SMILES COCC1=C(C(C)COC2OC(C(=O)[O-])C(O)C(O)C2O)N=C(C(C)C)C(/C=C/C(O)CC(O)C(=O)[O-])=C1C1=CC=C(F)C=C1.[Na+]

The same reaction in each source database:
- VMH CVM23GLUCt: cerivastatin-M23-glucuronide [extracellular] => cerivastatin-M23-glucuronide [cytosol]
- VMH CVM23GLUCtex: cerivastatin-M23-glucuronide [extracellular] => cerivastatin-M23-glucuronide [periplasm]
